Simplified de novo sphingolipid biosynthesis pathway
Early whole-body mutant huntingtin lowering averts changes in proteins and lipids important for synapse function and white matter maintenance in the LacQ140 mouse model. Kai Shing, et al. Neurobiol Dis. 2023 Nov 25;187(1081–1096):NA. PMC10731584, F7

Simplified de novo sphingolipid biosynthesis pathway.(a) Serine and palmitoyl CoA are condensed by serine palmitoyltransferase (SPT) to generate 3-ketosphinganine. 3-ketophinganine is reduced to dihydrosphingosine by 3-ketodihydrosphingosine reductase (KDSR). Dihydrosphingosine is acetylated by ceramide synthases (CERS) and further desaturated by ceramide desaturase (DEGS) to generate ceramide. Ceramide is the substrate for generation of other sphingolipids (sphingomyelin, galactosylceramide, glucosylceramide, sulfatide, and lactosylceramide). Abbreviations: SGMS = sphingomyelin synthase, SMase = sphingomyelinase, UGT8A = UDP galactosyltransferase 8A, GALC = galactosylceramidase. CST = galactosylceramide sulfotransferase, ARSA = arylsulfatase, GBA = glucosylceramidase, UGCG = UDP-glucose ceramide glucosyltransferase, LacCer synthase = lactosylceramide synthase. (b) Biosynthesis of non-hydroxylated sphingolipids. (c) Biosynthesis of 2-hydroxy sphingolipids. Fatty acid 2-hydroxylase (FA2H) catalyzes hydroxylation of fatty acids in the C2 position, which can be incorporated into sphingolipid precursors (i.e., dihydroceramide) in the acylation step of de novo synthesis.

Possible Homo sapiens genes, matched automatically to the figure's text: KDSR, UGCG, ARSA, GALC, FA2H
